Reactions and enzymes of one metabolic pathway
1. methanol + 2 oxidized cytochrome cL = formaldehyde + 2 reduced cytochrome cL
   enzyme: lanthanide-dependent methanol dehydrogenase (EC 1.1.2.10); methanol dehydrogenase (cytochrome c) (EC 1.1.2.7);  (EC 1.1.2.e)
   note: A periplasmic quinoprotein alcohol dehydrogenase that only occurs in methylotrophic bacteria. It uses the novel specific cytochrome cL as acceptor. Acts on a wide range of primary alcohols, including ethanol, duodecanol, chloroethanol, cinnamyl alcohol, and also formaldehyde. Activity is stimulated by ammonia or methylamine. It is usually assayed with phenazine methosulphate. Like all other quinoprotein alcohol dehydrogenases it has an 8-bladed 'propeller' structure, a calcium ion bound to the PQQ in the active site and an unusual disulphide ring structure in close proximity to the PQQ. It differs from |FRAME: RXN-11333 "EC 1.1.2.8, alcohol dehydrogenase (cytochrome c)"|, in having a high affinity for methanol and in having a second essential small subunit (no known function).; natural substrates, generic, protein
   ids: KEGG R01146; MetaCyc RXN-2861; BRENDA BR52964,BS424903
Gene names in square brackets are Swiss-Prot proteins with that EC number.

Pathway: methanol oxidation to formaldehyde I (MetaCyc pathway; reactions matched in BKMS-react)